Caption: (A) Snc1p trafficking to the plasma membrane (PM) in yeast requires Golgi and early endosome (EE) function. Inactivation of Pik1p or Ypt31p causes Snc1p to accumulate intracellularly. We propose that the primary role for Pik1p/PtdIns(4)P is in maintaining the structural integrity and molecular identity of the trans-Golgi and that unidentified multivalent adaptor proteins may be recruited by Pik1p/PtdIns(4)P and/or activated Ypt31/32p for the coordination of cargo-loading, budding, and/or fission at the trans-Golgi. Alternatively, Ypt31/32p may also participate in retrograde traffic of recycled cargoes by regulating early endosome-to-Golgi transport. (B) The orderly cascade of yeast exocytic rab-GTPases. The cis-Golgi rab-GTPase, Ypt1p and the multicomponent complex, TRAPPII act upstream to the trans-Golgi rab-GTPase, Ypt31p, possibly leading to its activation. Activated, GTP-bound Ypt31p interacts with Sec2p, the GEF for Sec4p (), whereas activated-Ypt6p may recruit Gyp2p (), which inactivates Ypt31p, allowing the rab-GTPase cycle of activation/inactivation at the Golgi to continue.
Paper: Synthetic Genetic Array Analysis of the PtdIns 4-kinase Pik1p Identifies Components in a Golgi-specific Ypt31/rab-GTPase Signaling Pathway. Vicki A. Sciorra, et al. Mol Biol Cell. 2005 Feb;16(2):776-793. PMC545911, F10
Pathway figure: Snc1p trafficking to the plasma membrane (PM) in yeast requires Golgi and early endosome (EE) function
